C5-Branched dibasic acid metabolism in Cereibacter sphaeroides
Subsystem of Imam2013 - Metabolic network in Rhodobacter sphaeroides (iRsp1140) (BioModels MODEL1304240000), a genome-scale metabolic model of Cereibacter sphaeroides. It holds 1 reaction and 1 gene.

1. (2S)-2-hydroxy-2-methylbutanedioate pyruvate-lyase
   Citramalate ⇌ Acetate + Pyruvate  (cytosol)
   Genes: ?